MNXR163474: reaction in the MetaNetX namespace

Reaction: Haemanthamine (MNXM1368638) = Vittatine (MNXM89014)
Not balanced or not checked.

The same reaction in each source database:
- KEGG R11761: Vittatine <=> Haemanthamine
